Protein: Shank3 (SH3 and multiple ankyrin repeat domains 3)
Species: Rattus norvegicus
Database: PhosphoSitePlus regulatory sites
Protein type: Adaptor/scaffold
UniProt: Q9JLU4

Modified sites with a known effect (2):
- S685 phosphorylation: PPPKRAPsTTLTLRS | function: molecular association, regulation | protein binding: Abi-1 (induced); Abi-2 (induced) | PMID 30610205; 31983435
- S781 phosphorylation: KGIPRTKsVGEDEKL | process: neural plasticity | PMID 33568460
